Biosynthetic pathway of 4-hydroxy-2-alkylquinolines (HAQs) in Pseudomonas aeruginosa
HHQ and PQS, two Pseudomonas aeruginosa quorum-sensing molecules, down-regulate the innate immune responses through the nuclear factor-κB pathway. Kiwan Kim, et al. Immunology. 2010 Apr;129(4):578-588. PMC2842504, F1

Biosynthetic pathway of 4-hydroxy-2-alkylquinolines (HAQs) in Pseudomonas aeruginosa. Anthranilate is activated by PqsA to form anthraniloyl-CoA, and this is condensed with β-keto-fatty acid to produce 4-hydroxy-2-heptylquinoline (HHQ). The condensation is postulated to be catalysed by PqsB, PqsC and PqsD. Alternatively, the intermediates in this pathway can be converted to HAQ-N-oxides by PqsL. HHQ is hydroxylated by PqsH to produce 2-heptyl-3,4-dihydroxyquinoline (PQS, Pseudomonas quinolone signal).
